Organism: Salmonella newport (strain SL254)

Member: Fatty acid oxidation complex subunit alpha, gene fadB (SNSL254_A4262), UniProt B4SZ85, EC 4.2.1.17, 5.1.2.3, 5.3.3.8, 1.1.1.35
  a (3S)-3-hydroxyacyl-CoA + NAD(+) = a 3-oxoacyl-CoA + NADH + H(+) [RHEA:22432]
  a (3S)-3-hydroxyacyl-CoA = a (2E)-enoyl-CoA + H2O [RHEA:16105]
  a 4-saturated-(3S)-3-hydroxyacyl-CoA = a (3E)-enoyl-CoA + H2O [RHEA:20724]
  (3S)-3-hydroxybutanoyl-CoA = (3R)-3-hydroxybutanoyl-CoA [RHEA:21760]
  a (3Z)-enoyl-CoA = a 4-saturated (2E)-enoyl-CoA [RHEA:45900]
  a (3E)-enoyl-CoA = a 4-saturated (2E)-enoyl-CoA [RHEA:45228]
  Function: Involved in the aerobic and anaerobic degradation of long-chain fatty acids via beta-oxidation cycle. Catalyzes the formation of 3-oxoacyl-CoA from enoyl-CoA via L-3-hydroxyacyl-CoA. It can also use D-3-hydroxyacyl-CoA and cis-3-enoyl-CoA as substrate.
  Evidence for the pathway: by sequence model
Member: 3-ketoacyl-CoA thiolase, gene fadI (SNSL254_A2578), UniProt B4SZR1, EC 2.3.1.16
  an acyl-CoA + acetyl-CoA = a 3-oxoacyl-CoA + CoA [RHEA:21564]
  Location: Cytoplasm
  Evidence for the pathway: by sequence model
Member: Fatty acid oxidation complex subunit alpha, gene fadJ (SNSL254_A2577), UniProt B4SZR0, EC 4.2.1.17, 5.1.2.3, 1.1.1.35
  a (3S)-3-hydroxyacyl-CoA = a (2E)-enoyl-CoA + H2O [RHEA:16105]
  a 4-saturated-(3S)-3-hydroxyacyl-CoA = a (3E)-enoyl-CoA + H2O [RHEA:20724]
  a (3S)-3-hydroxyacyl-CoA + NAD(+) = a 3-oxoacyl-CoA + NADH + H(+) [RHEA:22432]
  (3S)-3-hydroxybutanoyl-CoA = (3R)-3-hydroxybutanoyl-CoA [RHEA:21760]
  Location: Cytoplasm
  Function: Catalyzes the formation of a hydroxyacyl-CoA by addition of water on enoyl-CoA. Also exhibits 3-hydroxyacyl-CoA epimerase and 3-hydroxyacyl-CoA dehydrogenase activities.
  Evidence for the pathway: by sequence model

Pathway: fatty acid beta-oxidation (lipid metabolism) in Salmonella newport (strain SL254).
